Curated chemical-gene interactions, Comparative Toxicogenomics Database
Organism: Homo sapiens

The compound results in increased activity of protein:
- ALDH2 (PMID 25263579)

Interactions in context:
- the compound inhibits the reaction [[Ethanol co-treated with Lead] results in decreased expression of and results in decreased activity of ALDH2 protein] (PMID 37142061)
- the compound inhibits the reaction [Ethanol results in decreased expression of and results in decreased activity of ALDH2 protein] (PMID 37142061)
- the compound inhibits the reaction [Lead results in decreased expression of and results in decreased activity of ALDH2 protein] (PMID 37142061)
- the compound inhibits the reaction [Rotenone results in increased expression of BAX protein] (PMID 25263579)
- the compound inhibits the reaction [Rotenone results in increased activity of CASP3 protein] (PMID 25263579)
- the compound inhibits the reaction [Rotenone results in increased activity of CASP9 protein] (PMID 25263579)

Effects on cell and tissue processes:
- the compound inhibits the reaction [Ethanol results in increased mitochondrial depolarization], in Neurons (PMID 37142061)
- the compound inhibits the reaction [[Lead co-treated with Ethanol] results in increased mitochondrial depolarization], in Neurons (PMID 37142061)
- the compound inhibits the reaction [Lead results in increased mitochondrial depolarization], in Neurons (PMID 37142061)
- the compound inhibits the reaction [Ethanol results in increased positive regulation of reactive oxygen species biosynthetic process], in Neurons (PMID 37142061)
- the compound inhibits the reaction [[Lead co-treated with Ethanol] results in increased positive regulation of reactive oxygen species biosynthetic process], in Neurons (PMID 37142061)
- the compound inhibits the reaction [Lead results in increased positive regulation of reactive oxygen species biosynthetic process], in Neurons (PMID 37142061)
- the compound inhibits the reaction [Rotenone results in increased reactive oxygen species metabolic process], in Cell Line, Tumor (PMID 25263579)
- the compound inhibits the reaction [Rotenone affects regulation of mitochondrial membrane potential], in Cell Line, Tumor (PMID 25263579)

Compound: N-(1,3-benzodioxol-5-ylmethyl)-2,6-dichlorobenzamide (MeSH C531525)
